Pathway figure: Case Report: Bilateral lens dislocation as an atypical presentation of acromegaly and review of the ocular effects of GH/IGF-1 excess
Paper: Case Report: Bilateral lens dislocation as an atypical presentation of acromegaly and review of the ocular effects of GH/IGF-1 excess. Laura Vitale, et al. Front Endocrinol (Lausanne). 2025;16(NA). PMC12597749, F3
Text mining of the figure suggests these Homo sapiens genes: IGF1, PDK1, BAD, MTOR

Caption: Effect of IGF-1’s interaction with cells of the lens and ciliary body: intracellular IGF-1 pathway—following interaction with the tyrosine kinase receptor, IGF-1 initiates a phosphorylation cascade that bifurcates, in lenticular cells, into a pro-proliferative signal and an antiapoptotic one, while in the ciliary zonule, it regulates the synthesis and degradation of fibrillin-1. In the presence of high IGF-1 concentrations, these events may contribute to the weakening of the lens suspensory apparatus and lead to increased lens thickness, promoting its dislocation. Created in BioRender. Vitale, l. (2025) https://BioRender.com/ez3w9xi
